MNXR121829: RXN-5881.c

Reaction: Trimethylaminoacetone + CO2 = 3-dehydrocarnitine + H(+)
Mass and charge balanced.
Compounds:
- Trimethylaminoacetone (MNXM13161; chebi:166498), C6H14NO, charge 1, SMILES CC(=O)C[N+](C)(C)C
- CO2 (MNXM13; chebi:16526), CO2, charge 0, SMILES O=C=O
- 3-dehydrocarnitine (MNXM1637; chebi:57885), C7H13NO3, charge 0, SMILES C[N+](C)(C)CC(=O)CC(=O)[O-]
- H(+) (MNXM1; mnx:PROTON), H, charge 1, SMILES [H+]

The same reaction in each source database:
- ModelSEED rxn24120 (RXN-5881.c): H+ + 3-Dehydrocarnitine = CO2 + trimethylaminoacetone
